# UDP-N-acetylglucosamine transporter (gene SLC35A3, UniProt Q9Y2D2, HMDBP02975, locus 1p21); also called Golgi UDP-GlcNAc transporter, Solute carrier family 35 member A3

Organism: Homo sapiens
Type: enzyme
Location: Golgi apparatus membrane; Multi-pass membrane protein
General function: Involved in sugar:hydrogen symporter activity
Specific function: Uridine diphosphate-N-acetylglucosamine transporter in the Golgi apparatus.
Domains: Nuc_sug_transp (PF04142)

## Associated metabolites
Uridine diphosphate-N-acetylglucosamine

## Gene Ontology
Biological process: UDP-N-acetylglucosamine metabolic process
Cellular component: Golgi membrane; integral to membrane
Component: organelle membrane; golgi membrane; integral to membrane; intrinsic to membrane; membrane part; membrane; cell part
Function: sugar:hydrogen symporter activity; cation:sugar symporter activity; solute:cation symporter activity; nucleotide-sugar transmembrane transporter activity; carbohydrate transmembrane transporter activity; cation transmembrane transporter activity; substrate-specific transmembrane transporter activity; ion transmembrane transporter activity; transmembrane transporter activity; transporter activity
Molecular function: UDP-N-acetylglucosamine transmembrane transporter activity; sugar:hydrogen symporter activity
Process: transport; establishment of localization; nucleotide-sugar transport; carbohydrate transport

## References
PMID 14702039, PMID 17974005, PMID 10393322